EC 3.1.1.77: acyloxyacyl hydrolase (BRENDA)
Reaction: 3-(acyloxy)acyl group of bacterial toxin + H2O = 3-hydroxyacyl group of bacterial toxin + a fatty acid
Class: Hydrolases > Acting on ester bonds > Carboxylic-ester hydrolases
Synonyms: neutrophil acyloxyacyl hydrolase, AOAH, acyloxyacyl hydrolase

Erwin, A.L.; Munford, R.S. Deacylation of structurally diverse lipopolysaccharides by human acyloxyacyl hydrolase (1990), J. Biol. Chem., 265, 16444-16449.
Organisms: Homo sapiens
Natural substrates and products: 3-(acyloxy)acyl group of bacterial toxin -> 3-hydroxyacyl group of bacterial toxin + a fatty acid (detoxification of LPS)
Substrates and products: 3-(acyloxy)acyl group of bacterial toxin + H2O -> 3-hydroxyacyl group of bacterial toxin + a fatty acid (smooth LPS deacylated more slowly than rough LPS; product: palmitoleate released more slowly than myristate and laurate, 2-hydroxylaurate released more slowly than laurate); long chain lipopolysaccharide + H2O -> ?; medium chain lipopolysaccharide + H2O -> ?; short chain lipopolysaccharide + H2O -> ?
Metals and ions: Ca2+ (CaCl2 enhances activity at pH 4.8 by 1.5-2 fold)
Activators (+): Triton X-100 (required)
KM: 0.00026 mM for long chain lipopolysaccharide; 0.00031 mM for medium chain lipopolysaccharide; 0.00032 mM for short chain lipopolysaccharide
Source tissue: HL-60 cell
Application: analysis (potential use in studies of LPS structure and bioactivity)

Hagen, F.S.; Grant, F.J.; Kuijper, J.L.; Slaughter, C.A.; Moomaw, C.R.; Orth, K.; O'Hara, P.J.; Munford, R.S. Expression and characterization of recombinant human acyloxyacyl hydrolase, a leukocyte enzyme that deacylates bacterial lipopolysaccharides (1991), Biochemistry, 30, 8415-8423.
Organisms: Homo sapiens
Natural substrates and products: 3-(acyloxy)acyl group of bacterial toxin -> 3-hydroxyacyl group of bacterial toxin + a fatty acid (detoxification of LPS)
Substrates and products: 3-(acyloxy)acyl group of bacterial toxin + H2O -> 3-hydroxyacyl group of bacterial toxin + a fatty acid
Source tissue: HL-60 cell
Post-translational modification: glycoprotein (five potential glycosylation sites, one on the small and four on the large subunit)
Subunits: dimer (alpha, beta, 1 * 50000 + 1 * 14000-20000, disulfide linked)
Molecular weight: 13800 Da (small subunit, calculated from sequence of unglycosylated protein); 14000-20000 Da (small subunit, SDS-PAGE in presence of 2-mercaptoethanol); 47700 Da (large subunit, calculated from sequence of unglycosylated protein); 50000 Da (large subunit, SDS-PAGE in presence of 2-mercaptoethanol)
Cloning: in BHK 570 cells

Munford, R.S.; Hunter, J.P. Acyloxyacyl hydrolase, a leukocyte enzyme that deacylates bacterial lipopolysaccharides, has phospholipase, lysophospholipase, diacylglycerollipase, and acyltransferase activities in vitro (1992), J. Biol. Chem., 267, 10116-10121.
Organisms: Homo sapiens
Natural substrates and products: 3-(acyloxy)acyl group of bacterial toxin -> 3-hydroxyacyl group of bacterial toxin + a fatty acid (detoxification of LPS)
Substrates and products: 3-(acyloxy)acyl group of bacterial toxin + H2O -> 3-hydroxyacyl group of bacterial toxin + a fatty acid; diacylglycerol + H2O -> ? (in vitro); diacylphosphatidylethanolamine + H2O -> ?; glycerophospholipid + H2O -> ? (in vitro); lipopolysaccharide + H2O -> ?; lysophospholipid + H2O -> ? (in vitro); different lipids as substrates; sn-1,2-dipalmitoylglycerol + H2O -> palmitate + glycerol (in vitro); sn-1,2-dipalmitoylphosphatidylcholine + H2O -> palmitate + phosphatidylcholine (in vitro)
Activators (+): dithiothreitol; Triton X-100
Inhibitors (-): 2-mercaptoethanol; diisopropylfluorophosphate; p-bromophenacylbromide
KM: 0.00036 mM for diacylphosphatidylethanolamine; 0.00167 mM for lipopolysaccharide
Source tissue: HL-60 cell
pH range: from acid to neutral pH

Munford, R.S.; Hall, C.L. Detoxification of bacterial lipopolysaccharides (endotoxins) by a human neutrophil enzyme (1986), Science, 234, 203-205.
Organisms: Homo sapiens
Natural substrates and products: 3-(acyloxy)acyl group of bacterial toxin -> 3-hydroxyacyl group of bacterial toxin + a fatty acid (detoxification of LPS)
Substrates and products: 3-(acyloxy)acyl group of bacterial toxin + H2O -> 3-hydroxyacyl group of bacterial toxin + a fatty acid
Source tissue: HL-60 cell

Munford, R.S.; Hall, C.L. Purification of acyloxyacyl hydrolase, a leukocyte enzyme that removes secondary acyl chains from bacterial lipopolysaccharides (1989), J. Biol. Chem., 264, 15613-15619.
Organisms: Homo sapiens
Natural substrates and products: 3-(acyloxy)acyl group of bacterial toxin -> 3-hydroxyacyl group of bacterial toxin + a fatty acid (detoxification of LPS)
Substrates and products: 3-(acyloxy)acyl group of bacterial toxin + H2O -> 3-hydroxyacyl group of bacterial toxin + a fatty acid; lipopolysaccharide + H2O -> ?
Activators (+): dimethylsulfate (induces enzyme activity when added to the medium)
Inhibitors (-): 2-mercaptoethanol (complete inhibition at 0.1 M)
KM: 0.00055 mM for lipopolysaccharide
Specific activity: 0.000005 µmol/min/mg (cell lysate); 1.555 µmol/min/mg (purified enzyme)
Localisation: membrane
Source tissue: HL-60 cell
Post-translational modification: glycoprotein (both subunits glycosylated)
Subunits: dimer (alpha, beta, 1 * 50000 + 1 * 14000-20000, disulfide linked)
Molecular weight: 14000-20000 Da (small subunit, SDS-PAGE in presence of 2-mercaptoethanol); 48000 Da (SDS-PAGE of large subunit after N-glycanase treatment); 50000 Da (large subunit, SDS-PAGE in presence of 2-mercaptoethanol); 52000-60000 Da (native PAGE)
pH optimum: 4.8-5

Mc Dermott, C.M.; Cullor, J.S.; Fenwick, B.W. Intracellular and extracellular enzymatic deacylation of bacterial endotoxin during localized inflammation induced by Escherichia coli (1991), Infect. Immun., 59, 487-485.
Organisms: Bos taurus, Homo sapiens
Natural substrates and products: 3-(acyloxy)acyl group of bacterial toxin -> 3-hydroxyacyl group of bacterial toxin + a fatty acid (detoxification of LPS) [Homo sapiens, Bos taurus]
Substrates and products: 3-(acyloxy)acyl group of bacterial toxin + H2O -> 3-hydroxyacyl group of bacterial toxin + a fatty acid [Homo sapiens, Bos taurus]
Source tissue: HL-60 cell [Homo sapiens]; milk (cell free) [Bos taurus]
pH range: 4-7 [Bos taurus]; 4.5-5.5 [Homo sapiens]
Thermal stability: 80 °C (10 min causes complete inactivation) [Bos taurus]

Munford, R.S.; Erwin, A.L. Eukaryotic lipopolysaccharide deacylation enzyme (1992), Methods Enzymol., 209, 485-492.
Organisms: Homo sapiens
Natural substrates and products: 3-(acyloxy)acyl group of bacterial toxin -> 3-hydroxyacyl group of bacterial toxin + a fatty acid (detoxification of LPS)
Substrates and products: 3-(acyloxy)acyl group of bacterial toxin + H2O -> 3-hydroxyacyl group of bacterial toxin + a fatty acid
Metals and ions: Ca2+ (5 mM enhances activity by 30-50% at low substrate concentration, inhibitory at high substrate concentration)
Activators (+): Triton X-100 (required)
Specific activity: 0.000005 µmol/min/mg (cell lysate); 1.555 µmol/min/mg (purified enzyme)
Cloning: in BHK 570 cells

Staab, J.F.; Ginkel, D.L.; Rosenberg, G.B.; Munford, R.S. A saposin-like domain influences the intracellular localization, stability, and catalytic activity of human acyloxyacyl hydrolase (1994), J. Biol. Chem., 269, 23736-23742.
Organisms: Homo sapiens
Natural substrates and products: 3-(acyloxy)acyl group of bacterial toxin -> 3-hydroxyacyl group of bacterial toxin + a fatty acid (detoxification of LPS)
Substrates and products: 3-(acyloxy)acyl group of bacterial toxin + H2O -> 3-hydroxyacyl group of bacterial toxin + a fatty acid
Post-translational modification: glycoprotein (glycosylation of the small subunit not essential for activity)
Subunits: dimer (1 * 14000 + 1 * 52000, small subunit not required for activity)
Molecular weight: 7900-8100 Da (SDS-PAGE of deglycosylated small subunit); 14000 Da (SDS-PAGE, small subunit); 52000 Da (SDS-PAGE, large subunit)

Cody, M.J.; Salkowski, C.A.; Henricson, B.E.; Detore, G.R.; Munford, R.S.; Vogel, S.N. Effect of inflammatory and anti-inflammatory stimuli on acyloxyacyl hydrolase activity in murine macrophages (1997), J. Endotoxin Res., 4, 371-379.
Organisms: Mus musculus
Natural substrates and products: 3-(acyloxy)acyl group of bacterial toxin -> 3-hydroxyacyl group of bacterial toxin + a fatty acid (detoxification of LPS)
Substrates and products: 3-(acyloxy)acyl group of bacterial toxin + H2O -> 3-hydroxyacyl group of bacterial toxin + a fatty acid
Source tissue: macrophage

Staab, J.F.; Fosmire, S.; Zhang, M.; Varley, A.W.; Munford, R.S. Distinctive structural features are shared by human, lapine, and murine acloxyacyl hydrolases (1999), J. Endotoxin Res., 5, 205-208.
Organisms: Homo sapiens, Mus musculus, Oryctolagus cuniculus
Natural substrates and products: 3-(acyloxy)acyl group of bacterial toxin -> 3-hydroxyacyl group of bacterial toxin + a fatty acid (detoxification of LPS) [Mus musculus, Homo sapiens, Oryctolagus cuniculus]
Substrates and products: 3-(acyloxy)acyl group of bacterial toxin + H2O -> 3-hydroxyacyl group of bacterial toxin + a fatty acid [Mus musculus, Homo sapiens, Oryctolagus cuniculus]; lipopolysaccharide + H2O -> ? [Mus musculus, Homo sapiens, Oryctolagus cuniculus]
KM: 0.0005 mM for lipopolysaccharide [Mus musculus, Oryctolagus cuniculus]; 0.0006 mM for lipopolysaccharide [Homo sapiens]
Post-translational modification: glycoprotein [Homo sapiens]; glycoprotein (small subunit not glycosylated) [Mus musculus]; glycoprotein (only three glycosylation sites in large subunit) [Mus musculus, Oryctolagus cuniculus]
Subunits: dimer (disufide linked hetrodimer) [Mus musculus, Homo sapiens, Oryctolagus cuniculus]
Cloning: in BHK 570 cells [Mus musculus, Homo sapiens, Oryctolagus cuniculus]

feulner, J.A.; Lu, M.; Shelton, J.M.; Zhang, M.; Richardson, J.A.; Munford, R.S. Identification of acyloxyacyl hydrolase, a lipopolysaccharide-detoxifying enzyme, in the murine urinary tract (2004), Infect. Immun., 72, 3171-3178.
Organisms: Mus musculus
Protein: Aoah (O35298)
Natural substrates and products: 3-(acyloxy)acyl group of bacterial toxin -> 3-hydroxyacyl group of bacterial toxin + a fatty acid (deacylation greatly reduces the ability of lipopolysaccharide to stimulate cells via CD14-MD-2-Toll-like receptor 4. Cortical tubule cells may produce and secrete the enzyme to limit inflammatory responses to gram-negative bacteria throughout the urinary tract)
Substrates and products: 3-(acyloxy)acyl group of bacterial toxin -> 3-hydroxyacyl group of bacterial toxin + a fatty acid (Salmonella enterica serovar typhimurium lipopolysaccharide is used as substrate)
Source tissue: gut (low activity); liver (low activity); renal cortex (renal corticular tubule cells produce AOAH and secrete it into urine, where it can deacylate lipopolysaccharides); spleen (low activity); urinary tract (renal corticular tubule cells produce AOAH and secrete it into urine, where it can deacylate lipopolysaccharides); urine (renal corticular tubule cells produce AOAH and secrete it into urine, where it can deacylate lipopolysaccharides)
Post-translational modification: proteolytic modification (proximal tubule cells secrete the pro-enzyme, which can be taken up by bladder cells and processed to the heterodimeric, more enzymatically active, mature enzyme form)
Names used: AOAH

Lu, M.; Zhang, M.; Kitchens, R.L.; Fosmire, S.; Takashima, A.; Munford, R.S. Stimulus-dependent deacylation of bacterial lipopolysaccharide by dendritic cells (2003), J. EXp. Med., 197, 1745-1754.
Organisms: Mus musculus
Natural substrates and products: 3-(acyloxy)acyl group of bacterial toxin -> 3-hydroxyacyl group of bacterial toxin + a fatty acid (the major mammalian enzyme that deacylates the lipopolysaccharides contained in phygocytosed bacteria. The enzymatic deacylation of lipopolysaccharides is an intrinsic, regulated mechanism by which dendritic cells may modulate host response to this potent bacterial agonist)
Source tissue: dendritic cell (XS52, an immature dendritic cell line derived from newborn BALB/c mouse epidermis and a bone marrow derived cell line)
Names used: AOAH

Barnes, K.C.; Grant, A.; Gao, P.; Baltadjieva, D.; Berg, T.; Chi, P.; Zhang, S.; Zambelli-Weiner, A.; Ehrlich, E.; Zardkoohi, O.; Brummet, M.E.; Stockton, M.; Watkins, T.; Gao, L.; Gittens, M.; Wills-Karp, M.; Cheadle, C.; Beck, L.A.; Beaty, T.H.; Becker, K.G.; garcia, J.G.N.; Mathias, R.A. Polymorphisms in the novel gene acyloxyacyl hydroxylase (AOAH) are associated with asthma and associated phenotypes (2006), J. Allergy Clin. Immunol., 118, 70-77.
Organisms: Homo sapiens
Protein: AOAH (P28039)
Natural substrates and products: polymorphisms in markers within the acyloxyacyl hydroxylase gene are associated with the risk of asthma and associated quantitative traits (IgE and cytokine levels) among asthmatic subjects and their families in Barbados
Names used: AOAH

Shao, B.; Lu, M.; Katz, S.C.; Varley, A.W.; Hardwick, J.; Rogers, T.E.; Ojogun, N.; Rockey, D.C.; Dematteo, R.P.; Munford, R.S. A host lipase detoxifies bacterial lipopolysaccharides in the liver and spleen (2007), J. Biol. Chem., 282, 13726-13735.
Organisms: Mus musculus
Protein: Aoah (O35298)
Natural substrates and products: 3-(acyloxy)acyl group of bacterial toxin + H2O -> 3-hydroxyacyl group of bacterial toxin + a fatty acid (host AOAH selectively removes the secondary fatty acyl chains from bacterial lipopolysaccharides, that are required for lipopolysaccharide recognition by its mammalian signaling receptor, MD-2-TLR4. Possibility that AOAH, by inactivating bacterial lipopolysaccharide within the liver and spleen, is an important endogenous control mechanism. Recombinant AOAH restores hepatic LPS deacylation and prevented LPS-induced hepatomegaly in Aoah-/- mice)
Source tissue: Kupffer cell
Names used: AOAH

Gioannini, T.L.; Teghanemt, A.; Zhang, D.; Prohinar, P.; Levis, E.N.; Munford, R.S.; Weiss, J.P. Endotoxin-binding proteins modulate the susceptibility of bacterial endotoxin to deacylation by acyloxyacyl hydrolase (2007), J. Biol. Chem., 282, 7877-7884.
Organisms: Homo sapiens
Natural substrates and products: endotoxin-binding proteins modulate the susceptibility of bacterial endotoxin to deacylation by acyloxyacyl hydrolase

Mehrzad, J.; Dosogne, H.; De Spiegeleer, B.; Duchateau, L.; Burvenich, C. Bovine blood neutrophil acyloxyacyl hydrolase (AOAH) activity during endotoxin and coliform mastitis (2007), Vet. Res., 38, 655-668.
Organisms: Bos taurus
Protein: UTP23 (Q08DU1)
Natural substrates and products: a decrease in neutrophil AOAH activity results in the appearance of lipopolysaccharide in the blood. Low blood neutrophil deacylation activity could be considered as a risk factor for severe clinical coliform mastitis
Source tissue: neutrophil (blood neutrophil)
Names used: AOAH

Lu, M.; Varley, A.W.; Ohta, S.; Hardwick, J.; Munford, R.S. Host inactivation of bacterial lipopolysaccharide prevents prolonged tolerance following gram-negative bacterial infection (2008), Cell host microbe, 4, 293-302.
Organisms: Mus musculus
Protein: Aoah (O35298)
Variants: AOAH-deficient (Aoah-/-) mice, recovery from the tolerant state induced by Gram-negative bacteria is greatly delayed in mice that lack acyloxyacyl hydrolase (AOAH). Wild-type mice regain normal responsiveness within 14 days after they receive an intraperitoneal injection of LPS or Gram-negative bacteria, AOAH-deficient mice have greatly reduced proinflammatory responses to a second LPS injection for at least 3 weeks
Names used: acyloxyacyl hydrolase; AOAH

Ojogun, N.; Kuang, T.Y.; Shao, B.; Greaves, D.R.; Munford, R.S.; Varley, A.W. Overproduction of acyloxyacyl hydrolase by macrophages and dendritic cells prevents prolonged reactions to bacterial lipopolysaccharide in vivo (2009), J. Infect. Dis., 200, 1685-1693.
Organisms: Mus musculus
Substrates and products: 3-(acyloxy)acyl group of bacterial toxin + H2O -> 3-hydroxyacyl group of bacterial toxin + a fatty acid (detoxification of lipopolysaccharide)
Function: malfunction (transgenic mice overexpressing AOAH in dendritic cells and macrophages deacylate lipopolysaccharide more rapidly than wildtype controls. Transgenic mice are also protected from lipopolysaccharide-induced hepatosplenomegaly, recover more quickly from lipopolysaccharide-induced weight loss, and are more likely to survive when challenged with live Escherichia coli)
pH optimum: 7.2 (assay at)
Application: medicine (constitutive overexpression of AOAH in vivo hasten recovery from lipopolysaccharide exposure without interfering with the normal acute inflammatory response)
Names used: AOAH

Shao, B.; Kitchens, R.; Munford, R.; Rogers, T.; Rockey, D.; Varley, A. Prolonged hepatomegaly in mice that cannot inactivate bacterial endotoxin (2011), Hepatology, 54, 1051-1062.
Organisms: Mus musculus
Function: malfunction (Aoah-/- mice with low doses of bacterial lipopolysaccharide, from from Escherichia coli strain O14, or Gram-negative bacteria have livers remaining enlarged, as much as 80% above normal, many weeks longer than do the livers of Aoah+/+ animals. When compared with livers from bacterial lipopolysaccharide-primed Aoah+/+ mice, bacterial lipopolysaccharide-primed Aoah-/- livers have more numerous and larger Kupffer cells, intrasinusoidal leukocyte aggregates and activated sinusoidal endothelial cells, and sustained production of interleukin-10 and mRNAs for tumor necrosis factor, interleukin-10, and IRAKM, phenotype, overview); physiological function (bacterial lipopolysaccharide, from Escherichia coli strain O14, induce hepatomegaly in mice, a recovery requires the murine enzyme, acyloxyacyl hydrolase, that inactivates bacterial lipopolysaccharide, overview)
Source tissue: liver
Names used: AOAH

Klaffenbach, D.; Friedrich, D.; Strick, R.; Strissel, P.L.; Beckmann, M.W.; Rascher, W.; Gessner, A.; Doetsch, J.; Meissner, U.; Schnare, M. Contribution of different placental cells to the expression and stimulation of antimicrobial proteins (AMPs) (2011), Placenta, 32, 830-837.
Organisms: Homo sapiens
Function: physiological function (acyloxyacyl hydrolase acts as one of the diverse antimicrobial peptides and proteins expressed in the placenta)
Expression: down-regulated (slight downregulation of enzyme expression by treatment during 24 h lipopolysaccharide or UV-treated group B streptococci, overview); up-regulated (the enzyme is induced by UV-treated Propionibacterium acnes treatment after 24 h)
Source tissue: cell culture; placenta; trophoblast
Names used: AOAH

Janelsins, B.M.; Lu, M.; Datta, S.K. Altered inactivation of commensal LPS due to acyloxyacyl hydrolase deficiency in colonic dendritic cells impairs mucosal Th17 immunity (2014), Proc. Natl. Acad. Sci. USA, 111, 373-378.
Organisms: Mus musculus
Natural substrates and products: the enzyme inactivates lipopolysaccharides deacylating secondary fatty acyl chains on the lipid A moiety of lipopolysaccharide
Function: malfunction (acyloxyacyl hydrolase deficiency in colonic dendritic cells impairs mucosal Th17 polarization and immunity due to altered inactivation of commensal lipopolysaccharides. Lipopolysaccharide-containing Gram-negative microbiota augment the differentiation of antigen-specific Th17 cells); physiological function (acyloxyacyl hydrolase is a mammalian enzyme expressed by antigen-presenting cells that deacylates and thereby inactivates lipopolysaccharide in host tissues. Deacylated lipopolysaccharide does not activate TLR4 and competitively inhibits signaling by biologically active lipopolysaccharide. The enzyme shows ability to modulate microbial signals that influence mucosal T cell immunity. Colonic dendritic cell subset (CD103+CD11beta+ALDH-) display a unique capacity to both express the enzyme and polarize interleukin 17-secreting CD4+ helper T cells, Th17 cells)
Source tissue: colon; dendritic cell (colonic); lamina propria (of both the colon and small intestines); T-lymphocyte (interleukin 17-secreting CD4+ helper T cells); Th17 cell
Names used: AOAH

Yang, W.; Yaggie, R.E.; Jiang, M.C.; Rudick, C.N.; Done, J.; Heckman, C.J.; Rosen, J.M.; Schaeffer, A.J.; Klumpp, D.J. Acyloxyacyl hydrolase modulates pelvic pain severity (2018), Am. J. Physiol. Regul. Integr. Comp. Physiol., 314, R353-R365 .
Organisms: Mus musculus
Protein: Aoah (O35298)
Function: physiological function (in a murine neurogenic cystitis model, the gene encoding acyloxyacyl hydrolase is induced in the sacral spinal cord of pseudorabies virus-infected mice. Aoah-deficient mice exhibit increased vesicomotor reflex in response to bladder distension, consistent with spontaneous bladder hypersensitivity, and increased pelvic allodynia in neurogenic cystitis and postbacterial chronic pain models. Aoah deficiency results in greater bladder pathology and tumor necrosis factor production in pseudorabies virus neurogenic cystitis. Aoah-deficient mice have significantly higher levels of bladder vascular endothelial growth factor)
Application: medicine (in a murine neurogenic cystitis model, the gene encoding acyloxyacyl hydrolase is induced in the sacral spinal cord of pseudorabies virus-infected mice. Aoah-deficient mice exhibit increased vesicomotor reflex in response to bladder distension, consistent with spontaneous bladder hypersensitivity, and increased pelvic allodynia in neurogenic cystitis and postbacterial chronic pain models. Aoah deficiency results in greater bladder pathology and tumor necrosis factor production in pseudorabies virus neurogenic cystitis)
Names used: AOAH

Zou, B.; Jiang, W.; Han, H.; Li, J.; Mao, W.; Tang, Z.; Yang, Q.; Qian, G.; Qian, J.; Zeng, W.; Gu, J.; Chu, T.; Zhu, N.; Zhang, W.; Yan, D.; He, R.; Chu, Y.; Lu, M. Acyloxyacyl hydrolase promotes the resolution of lipopolysaccharide-induced acute lung injury (2017), PLoS Pathog., 13, e1006436 .
Organisms: Mus musculus
Protein: Aoah (O35298)
Function: physiological function (alveolar macrophages increase Aoah expression upon exposure to lipopolysaccharide and Aoah+/+ mice recover more rapidly than Aoah-/- mice from acute lung injury induced by nasally instilled lipopolysaccharide or Klebsiella pneumoniae. Aoah-/- mouse lungs have more prolonged leukocyte infiltration, greater pro- and anti-inflammatory cytokine expression, and longer lasting alveolar barrier damage. The persistently bioactive lipopolysaccharide in Aoah-/- alveoli can stimulate alveolar macrophages directly and epithelial cells indirectly to produce chemoattractants that recruit neutrophils to the lung and may prevent their clearance. Alveolar macrophages that lack AOAH maintain or increase their responses to bioactive lipopolysaccharides and sustained inflammation)
Application: medicine (alveolar macrophages increase AOAH expression upon exposure to lipopolysaccharide and Aoah+/+ mice recover more rapidly than Aoah-/- mice from acute lung injury induced by nasally instilled lipopolysaccharide or Klebsiella pneumoniae. Aoah-/- mouse lungs have more prolonged leukocyte infiltration, greater pro- and anti-inflammatory cytokine expression, and longer lasting alveolar barrier damage. The persistently bioactive lipopolysaccharide in Aoah-/- alveoli can stimulate alveolar macrophages directly and epithelial cells indirectly to produce chemoattractants that recruit neutrophils to the lung and may prevent their clearance. Alveolar macrophages that lack AOAH maintain or increase their responses to bioactive lipopolysaccharides and sustained inflammation)